OptFlux repository model iWV1314: Histidine metabolism
Organism: an organism that the file does not name
18 reactions and 16 genes.

1. Ureidoglycolate hydrolase, EC 3.5.3.19
   (-)-ureidoglycolate_C3H6N2O4 <-> 2 NH3_H3N + glyoxylate_C2H2O3 + CO2_CO2  (cytosol)
   Genes: AO090005000694

2. ATP phosphoribosyltransferase, EC 2.4.2.17
   5-phospho-alpha-D-ribose 1-diphosphate_C5H13O14P3 + ATP_C10H16N5O13P3 -> 1-(5-phospho-D-ribosyl)-ATP_C15H25N5O20P4 + diphosphate_H4O7P2  (cytosol)
   Genes: AO090005000135

3. Histidinol dehydrogenase, EC 3.6.1.31
   1-(5-phospho-D-ribosyl)-ATP_C15H25N5O20P4 -> phosphoribosyl-AMP_C15H23N5O14P2 + diphosphate_H4O7P2  (cytosol)
   Genes: AO090005000146

4. Histidinol dehydrogenase, EC 3.5.4.19
   phosphoribosyl-AMP_C15H23N5O14P2 -> 1-(5-phospho-D-ribosyl)-5-[(5-phospho-D-ribosylamino)methylideneamino]imidazole-4-carboxamide_C15H25N5O15P2  (cytosol)
   Genes: AO090005000146

5. 5-proFAR isomerase, EC 5.3.1.16
   1-(5-phospho-D-ribosyl)-5-[(5-phospho-D-ribosylamino)methylideneamino]imidazole-4-carboxamide_C15H25N5O15P2 -> 5-[(5-phospho-1-deoxy-D-ribulos-1-ylamino)methylideneamino]-1-(5-phospho-D-ribosyl)imidazole-4-carboxamide_C15H25N5O15P2  (cytosol)
   Genes: AO090009000641

6. Glutamine amidotransferase cyclase, EC 2.4.2.-
   5-[(5-phospho-1-deoxy-D-ribulos-1-ylamino)methylideneamino]-1-(5-phospho-D-ribosyl)imidazole-4-carboxamide_C15H25N5O15P2 + L-glutamine_C5H10N2O3 -> D-erythro-1-(imidazol-4-yl)glycerol 3-phosphate_C6H11N2O6P + 5-amino-1-(5-phospho-D-ribosyl)imidazole-4-carboxamide_C9H15N4O8P + L-glutamate_C5H9NO4  (cytosol)
   Genes: AO090001000740

7. Imidazoleglycerol-phosphate dehydratase, EC 4.2.1.19
   D-erythro-1-(imidazol-4-yl)glycerol 3-phosphate_C6H11N2O6P -> 3-(imidazol-4-yl)-2-oxopropyl phosphate_C6H9N2O5P  (cytosol)
   Genes: AO090701000070

8. Histidinol-phosphate aminotransferase, EC 2.6.1.9
   L-glutamate_C5H9NO4 + 3-(imidazol-4-yl)-2-oxopropyl phosphate_C6H9N2O5P -> 2-oxoglutarate_C5H6O5 + L-histidinol phosphate_C6H12N3O4P  (cytosol)
   Genes: AO090012000450

9. Histidinol-phosphatase, EC 3.1.3.15
   L-histidinol phosphate_C6H12N3O4P -> phosphate_H3O4P + L-histidinol_C6H11N3O  (cytosol)
   Genes: AO090010000720

10. Histidinol dehydrogenase, EC 1.1.1.23
   L-histidinol_C6H11N3O + 2 NAD(+)_C21H27N7O14P2 -> 2 NADH_C21H29N7O14P2 + L-histidine_C6H9N3O2  (cytosol)
   Genes: AO090005000146

11. Histidyl-tRNA synthetase, EC 6.1.1.21
   transfer RNA + ATP_C10H16N5O13P3 + L-histidine_C6H9N3O2 -> AMP_C10H14N5O7P + diphosphate_H4O7P2 + L-histidyl-tRNA(His)  (cytosol)
   Genes: AO090009000295

12. HNRNP arginine N-methyltransferase, EC 2.1.1.-
   L-histidine_C6H9N3O2 + S-adenosyl-L-methionine_C15H22N6O5S -> S-adenosyl-L-homocysteine_C14H20N6O5S + N(pi)-methyl-L-histidine_C7H11N3O2  (cytosol)
   Genes: ((AO090005000719 and AO090120000326) and AO090001000559) and AO090005000352

13. Histidine ammonia-lyase, EC 4.3.1.3
   L-histidine_C6H9N3O2 -> urocanate_C6H6N2O2 + NH3_H3N  (cytosol)

14. Urocanate hydratase, EC 4.2.1.49
   urocanate_C6H6N2O2 + H2O_H2O -> (S)-3-(5-oxo-4,5-dihydro-3H-imidazol-4-yl)propanoate  (cytosol)

15. Imidazolonepropionase, EC 3.5.2.7
   H2O_H2O + (S)-3-(5-oxo-4,5-dihydro-3H-imidazol-4-yl)propanoate -> N-formimidoyl-L-glutamate  (cytosol)
   Genes: AO090001000184

16. Formimidoylglutamase, EC 3.5.3.8
   H2O_H2O + N-formimidoyl-L-glutamate -> L-glutamate_C5H9NO4 + formamide_CH3NO  (cytosol)

17. Imidazolonepropionase, EC 3.5.2.7
   H2O_H2O + (S)-3-(5-oxo-4,5-dihydro-3H-imidazol-4-yl)propanoate -> N-formimidoyl-L-glutamate  (cytosol)
   Genes: AO090003000932

18. Histidinol-phosphatase, EC 3.1.3.15
   L-histidinol phosphate_C6H12N3O4P -> phosphate_H3O4P + L-histidinol_C6H11N3O  (cytosol)
   Genes: AO090206000105